UCHL5
Organism: Homo sapiens

Complexes listed under this subunit:
1. ADRM1, UCHL5 [PDB; PDB:4uem]
2. NFRKB, UCHL5 [PDB; PDB:4wlp, PDB:4uf5]
3. UCHL5 x2 [PDB; PDB:3ris, PDB:3tb3, PDB:3rii]